Relations of Homo sapiens GUCA1A in Comparative Toxicogenomics Database, through Pathway Commons
Pathway Commons computed the links between genes from records about chemicals. Many just mean that two genes share a chemical or a treatment in the cited papers.

GUCA1A has its expression controlled by NOG [PMID 27188386].
GUCA1A is affected by 4,4'-sulfonyldiphenol [PMID 31601247]; Nicotine [PMID 16949557]; acrylamide [PMID 32763439]; aristolochic acid A [PMID 33212167]; benzo[a]pyrene [PMID 27901495]; carbamazepine [PMID 25979313]; dorsomorphin [PMID 27188386]; entinostat [PMID 27188386]; ethylparaben [PMID 37690743]; mercury dibromide [PMID 26272509, 27188386]; methylmercury chloride [PMID 23179753, 27188386, 28001369]; paracetamol [PMID 22230336]; phenylmercury acetate [PMID 26272509, 27188386]; thimerosal [PMID 27188386]; triadimefon [PMID 26705709]; trichostatin A [PMID 24935251, 26272509]; valproic acid [PMID 21427059, 23179753, 24935251, 25979313, 27188386, 29154799]; vorinostat [PMID 26272509, 27188386].